Relations between molecules in a Homo sapiens pathway from PathBank.
These relations were computed from reaction records, so a cited paper may support only one of the underlying steps.

- alpha-L-Fucp-(1->2)-[alpha-D-Galp-(1->3)]-beta-D-Galp-(1->3)-alpha-D-GalpNAcO[CH2]6CH=CH2 is consumed under control of ADH1A, ADH1B.
- Each of UDP-alpha-D-glucuronic acid, Carboxylic acid celecoxib is consumed under control of UGT1A10.
- celecoxib is consumed under control of CYP2C9 [PMID 17681167, 19082874]; CYP3A4.
- alpha-L-Fucp-(1->2)-[alpha-D-Galp-(1->3)]-beta-D-Galp-(1->3)-alpha-D-GalpNAcO[CH2]6CH=CH2 is used to produce Carboxylic acid celecoxib.
- Each of UDP-alpha-D-glucuronic acid, Carboxylic acid celecoxib is used to produce UDP, celecoxib glucuronide.
- celecoxib is used to produce alpha-L-Fucp-(1->2)-[alpha-D-Galp-(1->3)]-beta-D-Galp-(1->3)-alpha-D-GalpNAcO[CH2]6CH=CH2.
- Each of ADH1A, ADH1B controls production of Carboxylic acid celecoxib.
- Each of CYP2C9, CYP3A4 controls production of alpha-L-Fucp-(1->2)-[alpha-D-Galp-(1->3)]-beta-D-Galp-(1->3)-alpha-D-GalpNAcO[CH2]6CH=CH2.
- UGT1A10 controls production of UDP [PMID 18052085, 19545173, 27556486]; celecoxib glucuronide.
- UDP-alpha-D-glucuronic acid reacts with Carboxylic acid celecoxib.

Genes (5): ADH1A, ADH1B, CYP2C9, CYP3A4, UGT1A10
Small molecules (6): Carboxylic acid celecoxib; UDP; UDP-alpha-D-glucuronic acid; alpha-L-Fucp-(1->2)-[alpha-D-Galp-(1->3)]-beta-D-Galp-(1->3)-alpha-D-GalpNAcO[CH2]6CH=CH2; celecoxib; celecoxib glucuronide

Pathway: Celecoxib Metabolism Pathway